Top ranked surface exposed proteins

Organism: Plasmodium falciparum 3D7
Source: Malaria Parasite Metabolic Pathways (MPMP)

Category: Physiology > Protein Export

Roles in the map and the genes that fill them:
- PF3D7_1239500
- PF3D7_1011700: DNA repair protein RAD23, putative
- PF3D7_0110400: DNA-directed RNA polymerase II subunit RPB9, putative
- PF3D7_1108000: IWS1-like protein, putative
- PF3D7_0602200
- PF3D7_1409800: CUGBP Elav-like family member 2
- PF3D7_0714500: transcription elongation factor s-II, putative
- PF3D7_1107800: AP2 domain transcription factor, putative
- PF3D7_1428800
- PF3D7_1120500: tRNA nucleotidyltransferase, putative
- PF3D7_0516300
- PF3D7_0307100: 40S ribosomal protein S12, putative
- PF3D7_0516200
- PF3D7_0309600: 60S acidic ribosomal protein P2
- PF3D7_1331800: 60S ribosomal protein L23, putative
- PF3D7_1358500
- PF3D7_1244800: translation machinery-associated protein 46, putative
- PF3D7_0319600
- PF3D7_0305000: elongation factor Ts
- PF3D7_0621800: nascent polypeptide-associated complex subunit alpha, putative
- PF3D7_0907900: peptide deformylase
- PF3D7_1115600: peptidyl-prolyl cis-trans isomerase
- PF3D7_0607000: translation initiation factor IF-2, putative
- PF3D7_0813600: translation initiation factor SUI1, putative
- PF3D7_1333000: 20 kDa chaperonin
- PF3D7_0627500: protein DJ-1
- PF3D7_1232100: 60 kDa chaperonin
- PF3D7_1454400: aminopeptidase P
- PF3D7_0307400
- PF3D7_1436800: ATP-dependent Clp protease proteolytic subunit
- PF3D7_1342400
- PF3D7_1116700: dipeptidyl aminopeptidase 1 cathepsin C, homolog
- PF3D7_0314000
- PF3D7_1453700: co-chaperone p23
- PF3D7_0911900: inhibitor of cysteine proteases falstatin
- PF3D7_1247400
- PF3D7_1116800
- PF3D7_1344200: PfHsp70-y
- PF3D7_1015600: heat shock protein 60
- PF3D7_0818900: PfHsp70-1
- PF3D7_0917900: PfHsp70-2
- PF3D7_0708400: heat shock protein 90
- PF3D7_1116300: peptidyl-prolyl cis-trans isomerase
- PF3D7_1141800
- PF3D7_1416900: prefoldin subunit 2, putative
- PF3D7_0727400: proteasome subunit alpha type-5, putative
- PF3D7_1472600: protein disulfide-isomerase
- PF3D7_0827900: protein disulfide isomerase
- PF3D7_0826700: receptor for activated c kinase
- PF3D7_0816500
- PF3D7_1440200: stromal-processing peptidase, putative
- PF3D7_0320300
- PF3D7_1241900: tetratricopeptide repeat protein, putative
- PF3D7_0904700: bacterial histone-like protein
- PF3D7_1224500: histone chaperone ASF1
- PF3D7_0320900
- PF3D7_0702900: centrin, putative
- PF3D7_1213500: integral membrane protein GPR180, putative
- PF3D7_1357900: pyrroline-5-carboxylate reductase, putative
- PF3D7_0922200: S-adenosylmethionine synthetase
- PF3D7_1015900: enolase
- PF3D7_1444800: fructose-bisphosphate aldolase
- PF3D7_0909200
- PF3D7_1462800: glyceraldehyde-3-phosphate dehydrogenase
- PF3D7_1114800: glycerol-3-phosphate dehydrogenase, putative
- PF3D7_0604700: glyoxalase I-like protein gilp
- PF3D7_0624000: hexokinase
- PF3D7_0922500: phosphoglycerate kinase
- PF3D7_0208500
- PF3D7_1323000: beta-hydroxyacyl-ACP dehydratase
- PF3D7_1469600: acetyl-coa carboxylase
- PF3D7_1010700: dolichyl-phosphate-mannose-protein mannosyltransferase, putative
- PF3D7_0920800: inosine-5'-monophosphate dehydrogenase
- PF3D7_0513300
- PF3D7_0520500: phosphomethylpyrimidine kinase, putative
- PF3D7_1314500: transmembrane emp24 domain-containing protein, putative
- PF3D7_1108600: endoplasmic reticulum-resident calcium binding protein
- PF3D7_0310400
- PF3D7_0822600: protein transport protein SEC23
- PF3D7_0509000
- PF3D7_1441800: vacuolar protein sorting-associated protein 60, putative
- PF3D7_0526900: transmembrane emp24 domain-containing protein, putative
- PF3D7_0422100
- PF3D7_1147800: membrane associated erythrocyte binding-like protein
- PF3D7_1129100: parasitophorous vacuolar protein 1
- PF3D7_0406200: parasitophorous vacuole membrane protein s16; sexual stage-specific protein s16
- PF3D7_1235700: ATP synthase subunit beta, mitochondrial
- PF3D7_1025600: COX17 cytochrome c oxidase copper chaperone, putative
- PF3D7_1034400: flavoprotein subunit of succinate dehydrogenase
- PF3D7_1411400: plastid replication-repair enzyme
- PF3D7_1108500: succinate--CoA ligase [ADP-forming] subunit alpha, putative
- PF3D7_0508000: 6-cysteine protein
- PF3D7_0404900
- PF3D7_1246200: actin I
- PF3D7_0903700: alpha tubulin 1
- PF3D7_0422300
- PF3D7_1133400: apical membrane antigen 1
- PF3D7_0405900: apical sushi protein
- PF3D7_0302200: cytoadherence linked asexual protein 3.2
- PF3D7_1323700: glideosome associated protein with multiple membrane spans 1
- PF3D7_1406800: glideosome associated protein with multiple membrane spans 3
- PF3D7_0828800: GPI-anchored micronemal antigen
- PF3D7_0929400: high molecular weight rhoptry protein 2
- PF3D7_0905400
- PF3D7_0525800
- PF3D7_0930300: merozoite surface protein 1
- PF3D7_0408700: perforin-like protein 1
- PF3D7_0506900: rhomboid protease ROM4
- PF3D7_1452000: rhoptry neck protein 2
- PF3D7_1252100: rhoptry neck protein 3
- PF3D7_0214900: rhoptry neck protein 6
- PF3D7_1410400: rhoptry-associated protein 1
- PF3D7_0501600
- PF3D7_0502400: ring-stage membrane protein 1 merozoite surface protein 8
- PF3D7_0918000: glideosome-associated protein 50 secreted acid phosphatase
- PF3D7_0909500: subpellicular microtubule protein 1, putative
- PF3D7_0104000
- PF3D7_0616500
- PF3D7_1008700: tubulin beta chain
- PF3D7_1037300: ADP, ATP carrier protein 1, aac1
- PF3D7_1132800: aquaglyceroporin
- PF3D7_0204700: Sugar transporter
- PF3D7_0524000
- PF3D7_1211900: non-SERCA-type Ca2+ -transporting P-ATPase, ATP4
- PF3D7_0919500: major facilitator superfamily domain-containing protein, MFS3
- PF3D7_1354400
- PF3D7_0519200: V-type proton ATPase 16 kDa proteolipid subunit
- PF3D7_1311900: V-type proton ATPase catalytic subunit A
- PF3D7_1323200: V-type proton ATPase subunit G, putative
- PF3D7_0612800
- PF3D7_1475400: cysteine repeat modular protein 4
- PF3D7_1021400: endomembrane protein 70, putative
